4-amino-2-methyl-5-diphosphomethylpyrimidine biosynthesis

ModelSEED biochemistry holds 10 reactions in this class.

Broader classes: Thiamine Biosynthesis; Vitamin Biosynthesis; Cofactor, Prosthetic Group, Electron Carrier, and Vitamin Biosynthesis

Pathways whose reactions all fall in this class (2):
- 4-amino-2-methyl-5-diphosphomethylpyrimidine biosynthesis (2 reactions)
- 4-amino-2-methyl-5-diphosphomethylpyrimidine biosynthesis (yeast) (9 reactions)